RHEA:64952: dCDP + H2O = dCMP + phosphate + H(+)

Left side:
- dCDP [dCDP(3−)]: CHEBI:58593; formula C9H12N3O10P2, charge -3; SMILES Nc1ccn([C@H]2C[C@H](O)[C@@H](COP(=O)([O-])OP(=O)([O-])[O-])O2)c(=O)n1
- H2O [water]: CHEBI:15377; formula H2O, charge 0; SMILES O
Right side:
- dCMP [2'-deoxycytosine 5'-monophosphate(2−)]: CHEBI:57566; formula C9H12N3O7P, charge -2; SMILES Nc1ccn([C@H]2C[C@H](O)[C@@H](COP(=O)([O-])[O-])O2)c(=O)n1
- phosphate [hydrogenphosphate]: CHEBI:43474; formula HO4P, charge -2; SMILES O=P([O-])([O-])O
- H(+) [hydron]: CHEBI:15378; formula H, charge 1; SMILES [H+]
Reaction SMILES (left to right): [H][C@]1(COP(=O)([O-])OP(=O)([O-])[O-])O[C@@]([H])(N2C=CC(N)=NC2=O)C[C@@H]1O.[H]O[H]>>NC1=NC(=O)N([C@H]2C[C@H](O)[C@@H](COP(=O)([O-])[O-])O2)C=C1.O=P([O-])([O-])O.[H+]
Status: approved, chemically balanced.
Cross-references: MetaCyc RXN-14187
Comment: RHEA:64952 part of RHEA:64944
Specific form of: a 2'-deoxyribonucleoside 5'-diphosphate + H2O = a 2'-deoxyribonucleoside 5'-phosphate + phosphate + H(+) (RHEA:64920)

Enzymes curated in Swiss-Prot (1 proteins, 1 organisms):
- Staphylococcus aureus (strain NCTC 8325 / PS 47): SAOUHSC_02004, Nucleoside triphosphate/diphosphate phosphatase (Q2G2M8; experimental; PMID:27422825)

Literature: PMID:15576788
